BLOC-3 (biogenesis of lysosome-related organelles complex 3)

Organism: Homo sapiens

Subunits
Hermansky-Pudlak syndrome 1 protein (HPS1, UniProt Q92902). Component of multiple cytoplasmic organelles. Apparently crucial for their normal development and function. May be involved in intracellular protein sorting.
Hermansky-Pudlak syndrome 4 protein (HPS4, UniProt Q9NQG7). May function in the pathway of organelle biogenesis.